Mirlet7e (MGI:MGI:2676797)
Organism: Mus musculus
Type: Gene Ontology causal activity model

Annotated activities:
- Mirlet7e acts causally upstream of or within miRNA-mediated post-transcriptional gene silencing (occurs in forelimb bud) [direct assay: PMID 15361871]
- Mirlet7e acts causally upstream of or within hematopoietic stem cell differentiation (occurs in bone marrow) [direct assay: PMID 20660734]
- Mirlet7e acts causally upstream of or within cellular response to leukemia inhibitory factor [expression pattern: PMID 20439489]
- Mirlet7e acts causally upstream of or within miRNA-mediated post-transcriptional gene silencing (occurs in forelimb bud mesenchyme) [direct assay: PMID 15361871]
- Mirlet7e acts causally upstream of or within miRNA-mediated post-transcriptional gene silencing (occurs in forelimb bud ectoderm) [direct assay: PMID 15361871]
- Mirlet7e acts causally upstream of or within long-term synaptic potentiation [expression pattern: PMID 25858512]
- Mirlet7e acts causally upstream of or within miRNA-mediated post-transcriptional gene silencing (input Trim71) [direct assay: PMID 19898466]
- Mirlet7e acts causally upstream of or within cellular response to estrogen stimulus [direct assay: PMID 18791161]
- Mirlet7e acts causally upstream of or within response to oxygen levels [direct assay: PMID 18723672]